Relations between molecules in a Homo sapiens pathway from PathBank.
These relations were computed from reaction records, so a cited paper may support only one of the underlying steps.

ATP is used to produce adenosine 5'-monophosphate, diphosphate(4-).

Genes (0): 
Small molecules (3): ATP; adenosine 5'-monophosphate; diphosphate(4-)

Pathway: Amikacin Action Pathway